Receptor: JAK2
Organism: Homo sapiens
Protein name: Tyrosine-protein kinase JAK2

Ligands in cell-cell communication lists:
1. BTK (Tyrosine-protein kinase BTK): listed by Cellinker (via LIANA)
2. IL23R (Interleukin-23 receptor): listed by Cellinker (via LIANA)
3. LEPR (Leptin receptor): listed by Cellinker (via LIANA)